PROKR1 (prokineticin receptor 1)
Signalling relations curated in SPIKE. Organism: Homo sapiens.

Interacts with: PRKACA [PMID 15655353]; UBE2M (IP) [PMID 17353931]; PLEKHF2 (Y2H) [PMID 16189514]; PYCARD (Y2H) [PMID 16189514]; NUAK1 (IP) [PMID 17353931]; MCRS1 (IP) [PMID 17353931]; NPRL2 (IP) [PMID 17353931]